MNXR172487: 3-methyl-2-oxobutanoate hydroxymethyltransferase

Reaction: Tetrahydrofolyl-[Glu](6) + 2-dehydropantoate = 5,10-Methylenetetrahydrofolyl-[Glu](6) + 3-methyl-2-oxobutanoate + H2O
Not balanced or not checked.
Compounds:
- Tetrahydrofolyl-[Glu](6) (MNXM1099945; sabiorkM:30512)
- 2-dehydropantoate (MNXM959; chebi:11561), C6H9O4, charge -1, SMILES CC(C)(CO)C(=O)C(=O)[O-]
- 5,10-Methylenetetrahydrofolyl-[Glu](6) (MNXM1099946; sabiorkM:30513)
- 3-methyl-2-oxobutanoate (MNXM732866; chebi:11851), C5H7O3, charge -1, SMILES CC(C)C(=O)C(=O)[O-]
- H2O (WATER; mnx:WATER), H2O, charge 0, SMILES [H]O[H]
EC numbers: 2.1.2.11 (3-methyl-2-oxobutanoate hydroxymethyltransferase)

The same reaction in each source database:
- SABIO-RK 14651: 2-Dehydropantoate + Tetrahydrofolyl-[Glu](6) = H2O + alpha-Ketovaline + 5,10-Methylenetetrahydrofolyl-[Glu](6)
